Hbb-b1 (MGI:MGI:96021)
Organism: Mus musculus
Type: Gene Ontology causal activity model

Annotated activities:
- Hbb-b1 acts causally upstream of or within oxygen transport [PMID 12127975]
- Hbb-b1 acts causally upstream of or within erythrocyte development (results in development of erythrocyte) [PMID 8524813]
- Hbb-b1 acts causally upstream of or within regulation of eIF2 alpha phosphorylation by heme [PMID 15931390]
- Hbb-b1 acts causally upstream of or within hemopoiesis [PMID 12127975]
- Hbb-b1 has oxygen carrier activity [PMID 12127975]
Other statements:
- Hbb-b1 (part of hemoglobin complex (part of erythrocyte)) [PMID 8524813]
- Hbb-b1 (part of hemoglobin complex) [PMID 12127975]